Curated chemical-gene interactions, Comparative Toxicogenomics Database
Organism: Equus caballus

Interactions in context:
- the compound inhibits the reaction [Diphenhydramine results in decreased activity of BCHE protein] (PMID 236606)
- the compound promotes the reaction [Diphenhydramine results in decreased activity of BCHE protein] (PMID 236606)
- the compound inhibits the reaction [ellipticine binds to FTL protein] (PMID 30914192)
- the compound promotes the reaction [MB protein modified form results in increased oxidation of Arachidonic Acid] (PMID 2498331)
- the compound promotes the reaction [[MB protein modified form results in increased oxidation of Arachidonic Acid] which results in increased chemical synthesis of Malondialdehyde] (PMID 2498331)

Compound: Protons (MeSH D011522)
